Reaction: Pyridoxal phosphate + apo-SHMT1 <-> holo-SHMT1 (SABIO-RK)
MetaNetX Reaction: MNXR172776

Homo sapiens: glycine hydroxymethyltransferase (EC 2.1.2.1), SHMT1 (P34896). Source: How pyridoxal 5'-phosphate differentially regulates human cytosolic and mitochondrial serine hydroxymethyltransferase oligomeric state (PMID 25619277).
  apo-SHMT1 + Pyridoxal phosphate => holo-SHMT1; Kd(PLP) 2.5e-07 ± 8e-08 M, concentration(apo-SHMT1) 2e-07 M, concentration(PLP) 1e-07 to 3e-06 M